An enzyme

[Reaction]
[glycogen-synthase D] + H2O = [glycogen-synthase I] + phosphate

[Reactions in KEGG]
[Glycogen-synthase D] + H2O <=> [Glycogen-synthase I] + Orthophosphate (R04156)

[Substrates]
[glycogen-synthase D]; H2O

[Products]
[glycogen-synthase I]; phosphate

This enzyme is [glycogen-synthase-D] phosphatase.
EC 3.1.3.42
Class: Hydrolases > Acting on ester bonds > Phosphoric-monoester hydrolases
Systematic name: [UDP-glucose:glycogen 4-alpha-D-glucosyltransferase-D] phosphohydrolase
Also called: uridine diphosphoglucose-glycogen glucosyltransferase phosphatase; UDP-glycogen glucosyltransferase phosphatase; UDPglucose-glycogen glucosyltransferase phosphatase; glycogen glucosyltransferase phosphatase; glycogen synthetase phosphatase; glycogen synthase phosphatase; glycogen synthase D phosphatase; Mg2+ dependent glycogen synthase phosphatase; phosphatase type 2_degree_C

[Comment]
The product is EC 2.4.1.11 glycogen(starch) synthase.

[History]
EC 3.1.3.42 created 1976

[References]
Abe N and Tsuiki S. Studies on glycogen synthase D phosphatase of rat liver--multiple nature. Biochim Biophys Acta 350:383-91 (1974) PMID:4367978
